pathway: Arachidonic acid metabolism

ModelSEED model template for mycobacteria. Each reaction is followed by the functional roles that bring it into a model.

2 O2 + Arachidonate <=> PGG2 (rxn01163; conditional)
O2 + Arachidonate <=> 15(S)-HPETE (rxn01164; conditional)
  requires: arachidonate 15-lipoxygenase (EC 1.13.11.33)
2 GSH + 15(S)-HPETE <=> H2O + Oxidized glutathione + 15(S)-HETE (rxn04841; conditional)
  requires: glutathione peroxidase (EC 1.11.1.9)
NAD + 15(S)-HETE <=> NADH + H+ + 15-OxoETE (rxn03112; conditional)
  requires: 15-hydroxyicosatetraenoate dehydrogenase (EC 1.1.1.232)
NADP + 15(S)-HETE <=> NADPH + H+ + 15-OxoETE (rxn03113; conditional)
  requires: 15-hydroxyicosatetraenoate dehydrogenase (EC 1.1.1.232)
O2 + Arachidonate <=> 8(R)-HPETE (rxn01165; conditional)
  requires: arachidonate 8-lipoxygenase (EC 1.13.11.40)
O2 + Arachidonate <=> 5(S)-HPETE (rxn01166; conditional)
  requires: arachidonate 5-lipoxygenase (EC 1.13.11.34)
5(S)-HPETE <=> H2O + LTA4 (rxn02193; conditional)
  requires: arachidonate 5-lipoxygenase (EC 1.13.11.34)
O2 + Arachidonate <=> 12(S)-HPETE (rxn01167; conditional)
  requires: arachidonate 12-lipoxygenase (EC 1.13.11.31)
NAD + PGF2a <=> NADH + H+ + 15-Keto-PGF2a (rxn01941; conditional)
  requires: 15-hydroxyprostaglandin dehydrogenase (NAD+) (EC 1.1.1.141) OR 15-hydroxyprostaglandin-D dehydrogenase (NADP+) (EC 1.1.1.196)
H2O + PGI2 <=> 6-Keto-PGF1a (rxn02514; gapfilling)
H2O + Thromboxane A2 <=> Thromboxane B2 (rxn02734; gapfilling)
H2O + LTD4 <=> Glycine + LTE4 (rxn03427; conditional)
NADPH + O2 + H+ + LTE4 <=> H2O + NADP + 20-OH-LTE4 (rxn02967; conditional)
PGA2 <=> PGC2 (rxn03428; gapfilling)
PGB2 <=> PGC2 (rxn03429; gapfilling)
PGJ2 <=> delta-12-PGJ2 (rxn03430; gapfilling)
delta-12-PGJ2 <=> H2O + 15-Deoxy-PGJ2 (rxn04870; gapfilling)
H2O + 5,6-Epoxytetraene <=> LXA4 (rxn04838; conditional)
H2O + 5,6-Epoxytetraene <=> LXB4 (rxn04839; conditional)
O2 + Arachidonate <=> 12(R)-HPETE (rxn04844; gapfilling)
NADPH + O2 + H+ + Arachidonate <=> H2O + NADP + 20-HETE (rxn04847; conditional)
NADPH + O2 + H+ + Arachidonate <=> H2O + NADP + 19(S)-HETE (rxn04852; conditional)
  requires: unspecific monooxygenase (EC 1.14.14.1)
O2 + Arachidonate <=> 11(R)-HPETE (rxn04853; gapfilling)
NADPH + O2 + H+ + Arachidonate <=> H2O + NADP + 14,15-EET (rxn04854; conditional)
  requires: unspecific monooxygenase (EC 1.14.14.1)
H2O + 14,15-EET <=> 14,15-DHET (rxn04911; conditional)
  requires: soluble epoxide hydrolase (EC 3.3.2.10)
O2 + Arachidonate <=> 9(S)-HPETE (rxn04855; gapfilling)
NADPH + O2 + H+ + Arachidonate <=> H2O + NADP + 11,12-EET (rxn04856; conditional)
  requires: unspecific monooxygenase (EC 1.14.14.1)
H2O + 11,12-EET <=> 11,12-DHET (rxn04912; conditional)
  requires: soluble epoxide hydrolase (EC 3.3.2.10)
NADPH + O2 + H+ + Arachidonate <=> H2O + NADP + 8,9-EET (rxn04857; conditional)
  requires: unspecific monooxygenase (EC 1.14.14.1)
H2O + 8,9-EET <=> 8,9-DHET (rxn04913; conditional)
  requires: soluble epoxide hydrolase (EC 3.3.2.10)
NADPH + O2 + H+ + Arachidonate <=> H2O + NADP + 5,6-EET (rxn04858; conditional)
  requires: unspecific monooxygenase (EC 1.14.14.1)
H2O + 5,6-EET <=> 5,6-DHET (rxn04914; conditional)
  requires: soluble epoxide hydrolase (EC 3.3.2.10)
O2 + Arachidonate <=> 8(S)-HPETE (rxn04859; gapfilling)
NADPH + O2 + H+ + Arachidonate <=> H2O + NADP + 16(R)-HETE (rxn04860; conditional)
  requires: unspecific monooxygenase (EC 1.14.14.1)
H2O + (5Z,9E,14Z)-(11S,12S)-11,12-Epoxy-8-hydroxyeicosa-5,9,14-trienoic acid <=> (5Z,9E,14Z)-(11R,12S)-8,11,12-Trihydroxyeicosa-5,9,14-trienoic acid (rxn35582; gapfilling)
L-Glutamate + LTE4 <=> H2O + LTF4 (rxn03523; conditional)
2 GSH + 5(S)-HPETE <=> H2O + Oxidized glutathione + 5-HETE (rxn04840; conditional)
  requires: glutathione peroxidase (EC 1.11.1.9)
15(S)-HPETE <=> 15H-11,12-EETA (rxn04848; conditional)
  requires: unspecific monooxygenase (EC 1.14.14.1)
H2O + 15H-11,12-EETA <=> 11,12,15-THETA (rxn04850; conditional)
  requires: unspecific monooxygenase (EC 1.14.14.1)
15(S)-HPETE <=> 11H-14,15-EETA (rxn04849; conditional)
  requires: unspecific monooxygenase (EC 1.14.14.1)
H2O + 11H-14,15-EETA <=> 11,14,15-THETA (rxn04851; conditional)
  requires: unspecific monooxygenase (EC 1.14.14.1)